SSTR2: pathway-derived functional interactions
Reactome functional interaction network. Organism: Homo sapiens.

- SSTR2 is acted on by [catalysis] GRK1, GRK2, GRK3, GRK4, GRK5, GRK6, GRK7.
- SSTR2 is acted on by [expression control] TP53.
- SSTR2 is functionally linked, without direction, to [same complex, shared input] ARRB1, ARRB2, CORT, GNAI1, GNAI2, GNAI3, GNAO1, GNAT3, GNB1, GNG10, GNG12, GNG13, GNG2, GNG3, GNG4, GNG5, GNG7, GNG8, GNGT1, GNGT2, SST.
- SSTR2 is inhibited by (-) [inhibition] GPSM1, GPSM3.